Pathway figure: An Unexpected Friend – ROS in Apoptosis-induced Compensatory Proliferation: implications for regeneration and cancer
Paper: An Unexpected Friend – ROS in Apoptosis-induced Compensatory Proliferation: implications for regeneration and cancer. Neha Diwanji, et al. Semin Cell Dev Biol. 2018 Aug;80:74-82. PMC5756134, F2
Possible Homo sapiens genes, matched automatically to the figure's text: AIP, WG, XIAP

Caption: (A) The mammalian apoptosis pathway downstream of mitochondria. Mitochondria release IAP-antagonists and Cytochrome c (Cyt c) which trigger caspase activation and apoptosis. The apoptosome is composed of Apaf−1, Cyt c and Caspase−9. Activated Caspase−3 also activates calcium-independent Phospholipase A2 (iPLA2) which generates Prostaglandin E2 (PGE2) for AiP.(B) The Drosophila apoptosis pathway. The IAP antagonists Reaper, Hid and Grim are localized at mitochondria and trigger apoptosis from there. The Drosophila apoptosome is composed of Dronc and Dark. Cyt c is not involved in Drosophila apoptosis. Homologous proteins to the mammalian apoptosis pathway have the same color as in (A).(C) The undead AiP pathway in Drosophila. Expression of P35 inhibits the effector caspases DrICE and Dcp−1, thus blocking apoptosis. Dronc is not affected by P35 and can activate Jun N-terminal kinase (JNK) signaling which releases the mitogens Wingless (Wg), Decapentaplegic (Dpp) and Spitz (Spi) for AiP.
